Caption: Each KEGG pathway is converted into a gene interaction network where only the genes in the pathway are represented, and all direct and indirect interactions among the genes are preserved. For each network, four DAGs (using four alternative cycle removal methods depth-first search (DFS), minimum feedback arc set (MFAS), PageRank (PR), and ensemble (EN)) and 1,000 random DAGs for each of the four DAGs are generated. The random DAGs follow the node and edge statistics of their corresponding DAG. For each gene interaction network, synthetic gene expression data is generated using SynTRen and the fitness of the four DAGs (and the corresponding 4×1,000 = 4,000 random DAGs) is assessed using Bayesian Information Criterion (BIC) scoring.
Paper: KEGG2Net: Deducing gene interaction networks and acyclic graphs from KEGG pathways. Sree K. Chanumolu, et al. EMBnet J. ;26:e949. PMC8055051, F1
Pathway figure: KEGG2Net workflow and directed acyclic graph (DAG) generation
